hsa-miR-4308
Homo sapiens, miRTarBase

Content: experimentally tested microRNA to target interactions; genes are those of the organism named

Weak evidence from HITS-CLIP, PMID 19536157 (13):
- ASB7 (ankyrin repeat and SOCS box containing 7)
- CLMN (calmin)
- CX3CL1 (C-X3-C motif chemokine ligand 1)
- FEM1A (fem-1 homolog A)
- NCKAP1L (NCK associated protein 1 like)
- NFAM1 (NFAT activating protein with ITAM motif 1)
- PIGQ (phosphatidylinositol glycan anchor biosynthesis class Q)
- RCC2 (regulator of chromosome condensation 2)
- RIMKLA (ribosomal modification protein rimK like family member A)
- RNPEPL1 (arginyl aminopeptidase like 1)
- STX6 (syntaxin 6)
- TMED9 (transmembrane p24 trafficking protein 9)
- UBXN2A (UBX domain protein 2A)

Weak evidence from HITS-CLIP, PMID 23313552 (5):
- POLR3D (RNA polymerase III subunit D)
- KDELR1 (KDEL endoplasmic reticulum protein retention receptor 1)
- GTF3C4 (general transcription factor IIIC subunit 4)
- GNL3L (G protein nucleolar 3 like)
- UBE2Z (ubiquitin conjugating enzyme E2 Z)

Weak evidence from HITS-CLIP, PMID 23824327 (33):
- LRRC8B (leucine rich repeat containing 8 VRAC subunit B)
- SHB (SH2 domain containing adaptor protein B)
- GLP1R (glucagon like peptide 1 receptor)
- RRM2 (ribonucleotide reductase regulatory subunit M2)
- RAB11FIP1 (RAB11 family interacting protein 1)
- NFE2L1 (NFE2 like bZIP transcription factor 1)
- IRAK4 (interleukin 1 receptor associated kinase 4)
- PNPLA3 (patatin like domain 3, 1-acylglycerol-3-phosphate O-acyltransferase)
- CLCN7 (Cl-/H+ antiporter 7)
- SIGLEC9 (sialic acid binding Ig like lectin 9)
- SEPTIN9 (septin 9)
- FBLIM1 (filamin binding LIM protein 1)
- PPM1H (protein phosphatase, Mg2+/Mn2+ dependent 1H)
- RELCH (RAB11 binding and LisH domain, coiled-coil and HEAT repeat containing)
- PEX26 (peroxisomal biogenesis factor 26)
- ZNF347 (zinc finger protein 347)
- ARSA (arylsulfatase A)
- METTL14 (methyltransferase 14, N6-adenosine-methyltransferase non-catalytic subunit)
- MPZ (myelin protein zero)
- POLR3F (RNA polymerase III subunit F)
- SPATA3 (spermatogenesis associated 3)
- ANKMY1 (ankyrin repeat and MYND domain containing 1)
- ZNF284 (zinc finger protein 284)
- DIP2A (DIP2 acetate--CoA ligase A)
- AMDHD2 (amidohydrolase domain containing 2)
- CELF1 (CUGBP Elav-like family member 1)
- KAT6A (lysine acetyltransferase 6A)
- NIPA1 (NIPA magnesium transporter 1)
- FPR1 (formyl peptide receptor 1)
- EXOC7 (exocyst complex component 7)
- BUD23 (BUD23 rRNA methyltransferase and ribosome maturation factor)
- ZNF101 (zinc finger protein 101)
- FAM177A1 (family with sequence similarity 177 member A1)

Weak evidence from PAR-CLIP, PMID 20371350 (15):
- AAK1 (AP2 associated kinase 1)
- ABI2 (abl interactor 2)
- CALU (calumenin)
- FADS6 (fatty acid desaturase 6)
- FAM3C (FAM3 metabolism regulating signaling molecule C)
- HOXA13 (homeobox A13)
- ITGB1 (integrin subunit beta 1)
- MTMR10 (myotubularin related protein 10)
- PODXL (podocalyxin like)
- QSER1 (glutamine and serine rich 1)
- RAB8A (RAB8A, member RAS oncogene family)
- SERBP1 (SERPINE1 mRNA binding protein 1)
- SP1 (Sp1 transcription factor)
- TLCD2 (TLC domain containing 2)
- VASN (vasorin)

Weak evidence from PAR-CLIP, PMID 21572407 (2):
GABARAPL1, MAZ

Weak evidence from PAR-CLIP, PMID 22012620 (2):
RUNX1 TNFSF14

Weak evidence from PAR-CLIP, PMID 22100165 (1):
BEST3

Weak evidence from PAR-CLIP, PMID 23446348 (3):
- EIF5 (eukaryotic translation initiation factor 5)
- PRDX3 (peroxiredoxin 3)
- ZBTB6 (zinc finger and BTB domain containing 6)

Weak evidence from PAR-CLIP, PMID 23592263 (14):
- ABCC5 (ATP binding cassette subfamily C member 5)
- APPBP2 (amyloid beta precursor protein binding protein 2)
- BARHL1 (BarH like homeobox 1)
- CDCA3 (cell division cycle associated 3)
- GMFB (glia maturation factor beta)
- IP6K1 (inositol hexakisphosphate kinase 1)
- KDM6B (lysine demethylase 6B)
- PACS2 (phosphofurin acidic cluster sorting protein 2)
- PSMD11 (proteasome 26S subunit, non-ATPase 11)
- THSD4 (thrombospondin type 1 domain containing 4)
- TNRC18P2 (trinucleotide repeat containing 18 pseudogene 2)
- TRIM72 (tripartite motif containing 72)
- YAE1 (YAE1 maturation factor of ABCE1)
- ZNF69 (zinc finger protein 69)

Weak evidence from PAR-CLIP, PMID 24398324 (2):
- CASP16P (caspase 16, pseudogene)
- TMEM94 (transmembrane protein 94)

Weak evidence from PAR-CLIP, PMID 26701625 (4):
P4HB, BCL2L1, BAK1, CDK16

Weak evidence from PAR-CLIP, PMID 27292025 (6):
AGO2, MCRIP2, NSG2, TOR2A, ZNF585A, ZNF619
